# EBV EBNA3C to p27-Cell cycle G1/S
KEGG network element N00482, Homo sapiens
Type: Pathogen

Definition:
EBNA3C -> ((CCNA,CCNE)+CDK2) -> RB1 // E2F

Steps:
(1) EBNA3C (EBNA6) activates ((CCNA,CCNE)+CDK2) ((CCNA2, CCNA1, CCNE1, CCNE2)+CDK2).
(2) ((CCNA,CCNE)+CDK2) acts upstream of RB1.
(3) RB1 has lost its interaction with E2F (E2F1, E2F2, E2F3).

Perturbants:
K19458 (EBNA3C)  EBNA6; EBV nuclear antigen 6

Genes:
CCNA2; cyclin A2 (GeneID 890)
CCNA1; cyclin A1 (GeneID 8900)
CCNE1; cyclin E1 (GeneID 898)
CCNE2; cyclin E2 (GeneID 9134)
CDK2; cyclin dependent kinase 2 (GeneID 1017)
RB1; RB transcriptional corepressor 1 (GeneID 5925)
E2F1; E2F transcription factor 1 (GeneID 1869)
E2F2; E2F transcription factor 2 (GeneID 1870)
E2F3; E2F transcription factor 3 (GeneID 1871)

Network maps:
Epstein-Barr virus (EBV) (nt06165)

Pathways:
Epstein-Barr virus infection (hsa05169)

Diseases:
Burkitt lymphoma (H00008)
Hodgkin lymphoma (H00007)
Nasopharyngeal cancer (H00054)

References:
Kumar P et al. Deregulation of the cell cycle machinery by Epstein-Barr virus nuclear antigen 3C. Future Virol 4:79-91 (2009) doi:10.2217/17460794.4.1.79
Saha A and Robertson ES. Epstein-Barr virus-associated B-cell lymphomas: pathogenesis and clinical outcomes. Clin Cancer Res 17:3056-63 (2011) doi:10.1158/1078-0432.CCR-10-2578
